Pathway figure: Non-pharmaceutical therapies for stroke: Mechanisms and clinical implications
Paper: Non-pharmaceutical therapies for stroke: Mechanisms and clinical implications. Fan Chen, et al. Prog Neurobiol. ;0:246-269. PMC3969942, F1
Possible Homo sapiens genes, matched automatically to the figure's text: NFKB1, FAS, CASP9, CASP10, CASP8, CASP1, FASLG, CASP5, CASP6, CASP14, CASP7, CASP2, CASP3, CASP4, CASP12

Caption: Note that hypothermia therapy may reduce neurological injury through cellular and molecular regulation by decreasing metabolism and energy consumption, attenuating mitochondrial injury, inhibiting inflammatory mediators; decreasing MMPs proteolytic activity, inhibiting the FasL signaling pathway protecting the blood brain barrier, increasing HSP70 expression, inactivating NF-κB and downstream transcriptional targets, limiting calcium influx through AMPA, decreasing excitotoxicity, etc.
